Drug: Mozenavir (INN)
KEGG drug D05538

Properties:
Formula: C33H36N4O3
Exact mass: 536.2787
Mol weight: 536.66

Efficacy:
Antiviral, HIV protease inhibitor

Targets:
HIV protease

Pathways of the targets:
Viral genome structure (ko03230)
Viral life cycle - HIV-1 (ko03250)

Class:
Antiviral
DG03107  Anti-HIV agent
DG01647  HIV protease inhibitor

Classification:
Drug groups > Antiviral > DG03107  Anti-HIV agent > DG01647  HIV protease inhibitor
Antimicrobials > Antivirals > Polyprotein cleavage inhibitor > HIV protease inhibitor

Cross-references:
CAS: 174391-92-5
PubChem: 17398305
PDB-CCD: DMQ[PDBj]
LigandBox: D05538
